EC 1.2.3.6: pyruvate oxidase (CoA-acetylating) (BRENDA)
Reaction: pyruvate + CoA + O2 = acetyl-CoA + CO2 + H2O2
Class: Oxidoreductases > Acting on the aldehyde or oxo group of donors > With oxygen as acceptor
Synonyms: pyruvate oxidase, SpxB
KEGG pathways: Pyruvate metabolism

Takeuchi, T.; Weinbach, E.C.; Diamond, L.S. Pyruvate oxidase (CoA acetylating) in Entamoeba histolytica (1975), Biochem. Biophys. Res. Commun., 65, 591-596.
Organisms: Entamoeba histolytica
Reaction and mechanism: pyruvate + CoA + O2 = acetyl-CoA + CO2 + H2O2 (enzyme catalyzes transacetylation from pyruvate to CoA by an oxidase reaction in which H2O2 is produced)
Substrates and products: pyruvate + CoA + O2 -> acetyl-CoA + CO2 + H2O2
Cofactors: FAD
Activators (+): activity is not enhanced by phosphatidyl-choline, -inositol, and -ethanolamine or by artificial electron acceptors
Specific activity: 2.1 µmol/min/mg
Purification: ammonium sulfate, hydroxyapatite, partially purified

Seki, M.; Iida, K.; Saito, M.; Nakayama, H.; Yoshida, S. Hydrogen peroxide production in Streptococcus pyogenes: involvement of lactate oxidase and coupling with aerobic utilization of lactate (2004), J. Bacteriol., 186, 2046-2051.
Organisms: no activity in Streptococcus pyogenes
Names used: pyruvate oxidase

Regev-Yochay, G.; Trzcinski, K.; Thompson, C.M.; Malley, R.; Lipsitch, M. Interference between Streptococcus pneumoniae and Staphylococcus aureus: In vitro hydrogen peroxide-mediated killing by Streptococcus pneumoniae (2006), J. Bacteriol., 188, 4996-5001.
Organisms: Streptococcus pneumoniae, Streptococcus pneumoniae PN-20, Streptococcus pneumoniae Rx1
Source tissue: cell culture (the H2O2 produced by pyruvate oxidase activity inhibits growth of Staphylococcus aureus) [Streptococcus pneumoniae]
Variants: deletion of the spxB gene. no pyruvate oxidase activity and no inhibition of Staphylococcus growth [Streptococcus pneumoniae]
Names used: pyruvate oxidase [Streptococcus pneumoniae]; SpxB [Streptococcus pneumoniae]

Baettig, P.; Muehlemann, K. Influence of the spxB gene on competence in Streptococcus pneumoniae (2008), J. Bacteriol., 190, 1184-1189.
Organisms: Streptococcus pneumoniae D39
Variants: knockout of the spxB gene in strain D39 abolishes spontaneous transformation. Significant reduced expression levels of comC and recA as well as DNA release from bacterial cells during the early growth phase, coincident with the time of spontaneous competence in the parent strain. Supplementation with competencestimulating peptide 1 restores transformation. Neither supplementation with competencestimulating peptide 1 nor supplementation with the SpxB products H2O2 and acetate alteres DNA release. Supplementation of the parent strain with catalase does not reduce DNA release significantly
Cloning: expressed in Escherichia coli
Application: pneumococcal spxB gene influences competence, the mechanism remains elusive
Names used: SpxB
Organism: serotype 2

Ramos-Montanez, S.; Tsui, H.C.; Wayne, K.J.; Morris, J.L.; Peters, L.E.; Zhang, F.; Kazmierczak, K.M.; Sham, L.T.; Winkler, M.E. Polymorphism and regulation of the spxB (pyruvate oxidase) virulence factor gene by a CBS-HotDog domain protein (SpxR) in serotype 2 Streptococcus pneumoniae (2008), Mol. Microbiol., 67, 729-746.
Organisms: Streptococcus pneumoniae D39
Protein: serotype 2
Activators (+): the trans-acting spxR regulatory gene positively regulates SpxB transcription in response to energy and metabolic state
Inhibitors (-): Ala282Thr mutation in strain D39 reduces SpxB activity, probably by reducing FAD binding
Variants: G389D (spxB2 mutant, reduces H2O2 production to approximately that of a DELTAspxB null mutant. SpxB2 mutant shows an opaque colony phenotype and decreased production of H2O2); cis-acting mutations in spxB decrease H2O2 production. SpxB1 mutant with a 7 bp deletion (Datagaga) of one repeat unit of an adjacent direct repeat centres 136 bp upstream from the translation start codon of SpxB. SpxB1 mutant shows an opaque colony phenotype and decreased production of H2O2. SpxB transcript is greatly reduced (14fold) in the spxB1 mutant compared with parent strain D39. DELTAspxB deletion/insertion mutant, which forms large, opaque colonies on TSA plates similar to those of the spxB2 mutant, produces a minimal basal level of H2O2, and synthesizes capsule; P449L (spxB4 mutant, reduces H2O2 production to approximately that of a DELTAspxB null mutant. SpxB4 mutant shows an opaque colony phenotype and decreased production of H2O2)
Application: spxB transcription is regulated by both cis- and trans-acting regulatory elements
Names used: SpxB